Possible Homo sapiens genes, matched automatically to the figure's text: IHH, FUT1, DHH, SHH

Caption: Model of Hh mediated, deregulated fibrogenic repair in NASH.
Paper: Treatment Response in the PIVENS Trial is Associated with Decreased Hedgehog Pathway Activity. Cynthia D Guy, et al. Hepatology. ;61(1):98-107. PMC4241186, FIGURE 4
Pathway figure: Model of Hh mediated, deregulated fibrogenic repair in NASH
